Pathway: coenzyme F420 biosynthesis
Organism: Mycobacterium sp. (strain KMS)

Class: Cofactor biosynthesis

Member: Phosphoenolpyruvate transferase, gene fbiA (Mkms_1341), UniProt A1UCJ5, EC 2.7.8.28
  enolpyruvoyl-2-diphospho-5'-guanosine + 7,8-didemethyl-8-hydroxy-5-deazariboflavin = dehydro coenzyme F420-0 + GMP + H(+) [RHEA:27510]
  Cofactors: Mg(2+)
  Function: Catalyzes the transfer of the phosphoenolpyruvate moiety from enoylpyruvoyl-2-diphospho-5'-guanosine (EPPG) to 7,8-didemethyl-8-hydroxy-5-deazariboflavin (FO) with the formation of dehydro coenzyme F420-0 and GMP.
  Evidence for the pathway: by sequence model
Member: Phosphoenolpyruvate guanylyltransferase, gene fbiD (Mkms_1972), UniProt A1UEB3, EC 2.7.7.105
  phosphoenolpyruvate + GTP + H(+) = enolpyruvoyl-2-diphospho-5'-guanosine + diphosphate [RHEA:30519]
  Evidence for the pathway: by sequence model
